Mir421 (MGI:MGI:3718516)
GO-CAM causal activity model. Organism: Mus musculus.

Annotated activities:
- Mir421 acts causally upstream of or within long-term synaptic potentiation [expression pattern: PMID 25858512]
- Mir421 acts causally upstream of or within cellular response to amino acid stimulus (occurs in liver) [direct assay: PMID 20548288]
- Mir421 acts causally upstream of or within response to bacterium [expression pattern: PMID 24205035]